Slc25a11: innate immunity interactions
Curated in InnateDB. Organism: Mus musculus.

Eed physically associates with Slc25a11 (physical association). coimmunoprecipitation, stem cell, embryo, PMID 24457600